Glutathione Disulfide
Macaca fascicularis, Comparative Toxicogenomics Database, MeSH D019803

Effects on cell and tissue processes:
- [Moxifloxacin inhibits the reaction [[Sodium Lactate co-treated with Pyruvates] results in increased gluconeogenesis]] which results in increased abundance of Glutathione Disulfide, in Hepatocytes, Cells, Cultured (PMID 32004540)
